flagellar protein FliL
KEGG ortholog K02415
Symbol: fliL

Pathways
* Flagellar assembly (map02040)

Functional classification
* KEGG Orthology (KO) > Brite Hierarchies > Protein families: signaling and cellular processes > Bacterial motility proteins
* Bacterial motility proteins > Flagellar system > Flagellar assembly proteins > M, S, P and L rings

Genes in model organisms
* Escherichia coli K-12 MG1655: fliL
* Bacillus subtilis subsp. subtilis 168: fliL
* Pseudomonas aeruginosa PAO1: PA1442, PA5233

Cross-references
* COG: COG1580

References
* Kihara M et al. Flagellar switch of Salmonella typhimurium: gene sequences and deduced protein sequences. J Bacteriol 171:3247-57 (1989) PMID:2656645
